Regulon: FMN regulon
Species: Acinetobacter sp. ADP1
Database: RegPrecise 3
Biological process: Riboflavin biosynthesis
Effector: Flavin mononucleotide
Regulator family: RF00050
Regulog: FMN - Moraxellaceae
Regulator type: RNA regulatory element
Size: 1 genes in 1 operons
Method: comparative genomics reconstruction; positions are relative to the first gene's start codon

Regulated operons:
Operon ribB
  Element: ATCGCTTCAGGGCGG... at -239 (score 111.8)
  ribB (ACIAD2913): 3,4 dihydroxy-2-butanone-4-phosphate synthase
